# metH

Organism: Escherichia coli K-12 MG1655
Source: RegulonDB 14.5
Location: 4223828-4227511, forward strand
Promoter sequences: the transcription start is the capital letter

Genes in order:
1. metH (b4019): cobalamin-dependent methionine synthase

Transcription units:
- metH, from promoter metHp2 (sigma70), start -323 from metH, sequence ggtgggtcgtggaattgggtaacccggcttgttgcgccagttccgtgagtgccacactgcCattggattcggcaatccact. Strong evidence, PMID 2025237.
- metH, from promoter metHp1 (sigma70), start -45 from metH, sequence acaaatctcatgttgcgtggtggtcgcttttaccacagatgcgtttatgccagtatggttTgttgaatttttattaaatct; activated by MetR; repressed by [2Fe-2S] cluster. Unrated evidence, PMID 1447144.
